Lipoprotein biosynthesis (signal peptide cleavage) in Teredinibacter turnerae (strain ATCC 39867 / T7901)

Class: Protein modification

Member: Lipoprotein signal peptidase, gene lspA (TERTU_1041), UniProt C5BQX3, EC 3.4.23.36
  Release of signal peptides from bacterial membrane prolipoproteins. Hydrolyzes -Xaa-Yaa-Zaa-|-(S,diacylglyceryl)Cys-, in which Xaa is hydrophobic (preferably Leu), and Yaa (Ala or Ser) and Zaa (Gly or Ala) have small, neutral side chains.
  Location: Cell inner membrane; Multi-pass membrane protein
  Evidence for the pathway: by sequence model
